Receptor: BDKRB2
Organism: Homo sapiens
Protein name: B2 bradykinin receptor

Ligands in cell-cell communication lists:
- KNG1 (Kininogen-1): listed by CellCall (via LIANA), CellChatDB (via LIANA), CellChatDB v2, CellPhoneDB v5, CellTalkDB, Cellinker (via LIANA), ConnectomeDB2025, Guide to Pharmacology (via LIANA), HPMR (via LIANA), LIANA consensus, LRdb, NicheNet v1, NicheNet v2, OmniPath ligrecextra, Pavlicev 2017, Ramilowski 2015, connectomeDB2020, iTALK; BRADYKININ signalling; secreted signaling; KEGG: hsa04080; Signaling by Kininogen; ligand-receptor; secreted ligand; literature supported; stimulation; PMID 8063797, 8302267, 9203620, 34518695, 35132089, 28966616
- ACE (Angiotensin-converting enzyme): listed by Baccin 2019 (via LIANA), CellTalkDB, ConnectomeDB2025, EMBRACE (via LIANA), LIANA consensus, LRdb, NicheNet v2, OmniPath ligrecextra, Ramilowski 2015, connectomeDB2020, iTALK; plasma membrane; secreted ligand; literature supported; PMID 10748135, 17077303
- AGT (Angiotensinogen): listed by NicheNet v1; predicted
- ANXA1 (Annexin A1): listed by NicheNet v1; predicted
- APLN (Apelin): listed by NicheNet v1; predicted
- APP (Amyloid-beta precursor protein): listed by NicheNet v1; predicted
- AVP (Vasopressin-neurophysin 2-copeptin): listed by NicheNet v1; predicted
- C3 (Complement C3): listed by NicheNet v1; predicted
- C5 (Complement C5): listed by NicheNet v1; predicted
- CCK (Cholecystokinin): listed by NicheNet v1; predicted
- CCL19 (C-C motif chemokine 19): listed by NicheNet v1; predicted
- CCL20 (C-C motif chemokine 20): listed by NicheNet v1; predicted
- CCL21 (C-C motif chemokine 21): listed by NicheNet v1; predicted
- CCL25 (C-C motif chemokine 25): listed by NicheNet v1; predicted
- CCL27 (C-C motif chemokine 27): listed by NicheNet v1; predicted
- CCL28 (C-C motif chemokine 28): listed by NicheNet v1; predicted
- CCL5 (C-C motif chemokine 5): listed by NicheNet v1; predicted
- CORT (Cortistatin): listed by NicheNet v1; predicted
- CXCL10 (C-X-C motif chemokine 10): listed by NicheNet v1; predicted
- CXCL11 (C-X-C motif chemokine 11): listed by NicheNet v1; predicted
- CXCL12 (Stromal cell-derived factor 1): listed by NicheNet v1; predicted
- CXCL13 (C-X-C motif chemokine 13): listed by NicheNet v1; predicted
- CXCL16 (C-X-C motif chemokine 16): listed by NicheNet v1; predicted
- CXCL2 (C-X-C motif chemokine 2): listed by NicheNet v1; predicted
- CXCL3 (C-X-C motif chemokine 3): listed by NicheNet v1; predicted
- CXCL5 (C-X-C motif chemokine 5): listed by NicheNet v1; predicted
- CXCL6 (C-X-C motif chemokine 6): listed by NicheNet v1; predicted
- CXCL9 (C-X-C motif chemokine 9): listed by NicheNet v1; predicted
- EDN1 (Endothelin-1): listed by NicheNet v1; predicted
- EDN2 (Endothelin-2): listed by NicheNet v1; predicted
- EDN3 (Endothelin-3): listed by NicheNet v1; predicted
- F2 (Prothrombin): listed by NicheNet v1; predicted
- GAL (Galanin peptides): listed by NicheNet v1; predicted
- GAST (Gastrin): listed by NicheNet v1; predicted
- GCG (Pro-glucagon): listed by NicheNet v1; predicted
- GHRL (Appetite-regulating hormone): listed by NicheNet v1; predicted
- GNRH1 (Progonadoliberin-1): listed by NicheNet v1; predicted
- GRP (Gastrin-releasing peptide): listed by NicheNet v1; predicted
- HCRT (Hypocretin neuropeptide precursor): listed by NicheNet v1; predicted
- HEBP1 (Heme-binding protein 1): listed by NicheNet v1; predicted
- INSL5 (Insulin-like peptide INSL5): listed by NicheNet v1; predicted
- KISS1 (Metastasis-suppressor KiSS-1): listed by NicheNet v1; predicted
- NMB (Neuromedin-B): listed by NicheNet v1; predicted
- NMS (Neuromedin-S): listed by NicheNet v1; predicted
- NMU (Neuromedin-U): listed by NicheNet v1; predicted
- NPB (Neuropeptide B): listed by NicheNet v1; predicted
- NPFF (Pro-FMRFamide-related neuropeptide FF): listed by NicheNet v1; predicted
- NPS (Neuropeptide S): listed by NicheNet v1; predicted
- NPW (Neuropeptide W): listed by NicheNet v1; predicted
- NPY (Pro-neuropeptide Y): listed by NicheNet v1; predicted
- NTS (Neurotensin/neuromedin N): listed by NicheNet v1; predicted
- OXT (Oxytocin-neurophysin 1 proprotein): listed by NicheNet v1; predicted
- PDYN (Proenkephalin-B): listed by NicheNet v1; predicted
- PENK (Proenkephalin-A): listed by NicheNet v1; predicted
- PF4 (Platelet factor 4): listed by NicheNet v1; predicted
- PMCH (Pro-MCH): listed by NicheNet v1; predicted
- PNOC (Prepronociceptin): listed by NicheNet v1; predicted
- POMC (Pro-opiomelanocortin): listed by NicheNet v1; predicted
- PPBP (Platelet basic protein): listed by NicheNet v1; predicted
- PPY (Pancreatic polypeptide prohormone): listed by NicheNet v1; predicted
- PROK1 (Prokineticin-1): listed by NicheNet v1; predicted
- PROK2 (Prokineticin-2): listed by NicheNet v1; predicted
- PYY (Peptide YY): listed by NicheNet v1; predicted
- QRFP (Orexigenic neuropeptide QRFP): listed by NicheNet v1; predicted
- RLN3 (Relaxin-3): listed by NicheNet v1; predicted
- SAA1 (Serum amyloid A-1 protein): listed by NicheNet v1; predicted
- SST (Somatostatin): listed by NicheNet v1; predicted
- TAC1 (Protachykinin-1): listed by NicheNet v1; predicted
- TAC3 (Tachykinin-3): listed by NicheNet v1; predicted
- TRH (Pro-thyrotropin-releasing hormone): listed by NicheNet v1; predicted
- UTS2 (Urotensin-2): listed by NicheNet v1; predicted
- UTS2B (Urotensin-2B): listed by NicheNet v1; predicted
- XCL1 (Lymphotactin): listed by NicheNet v1; predicted
- XCL2 (Cytokine SCM-1 beta): listed by NicheNet v1; predicted